# Olah (S-acyl fatty acid synthase thioesterase, medium chain, P08635), Rattus norvegicus

Lipid metabolism enzyme curated in SwissLipids (SLP:000000766). Curated reactions: 4.

1. H2O + decanoyl-CoA => decanoate + H+ + CoA (RHEA:40060)
2. H2O + dodecanoyl-CoA => CoA + H+ + dodecanoate (RHEA:30136)
3. tetradecanoyl-CoA + H2O => CoA + H+ + tetradecanoate (RHEA:40120)
4. hexadecanoyl-CoA + H2O => CoA + hexadecanoate + H+ (RHEA:16646)